Dextran (cpd11658) in ModelSEED biochemistry

formula C12H20O10R2, charge 0, mass 326.0

Synonyms: (1,6-alpha-D-Glucosyl)m; (1,6-alpha-D-Glucosyl)m+1; (1,6-alpha-D-Glucosyl)n; (1,6-alpha-D-Glucosyl)n+1; 1,6-alpha-D-Glucan; 1,6-alpha-Glucan; Dextran 40; Dextran 70

KEGG C00372, C01442, G00402

Formed in:
- Sucrose <=> D-Fructose + Dextran (rxn15569, EC 2.4.1.125, 2.4.1.5)
- Amylose <=> Dextran (rxn15593, EC 2.4.1.2)
Consumed in:
- H2O + 2 Dextran <=> Maltose (rxn30585, EC 3.2.1.68-)
- Sucrose + Dextran <=> D-Fructose + (1->3)-alpha-D-glucosyl-[(1->6)-alpha-D-glucosyl](n) (rxn54205)